Class: enzyme

Members:
diacylglycerol kinase alpha: DGKA (diacylglycerol kinase alpha)
diacylglycerol kinase zeta: DGKZ (diacylglycerol kinase zeta)

Target family: Diacylglycerol kinases